Relations of Homo sapiens ACRV1 in Comparative Toxicogenomics Database, through Pathway Commons
This database curates links between chemicals and genes. Its gene-to-gene pairs are inferred by rule, often only because both genes are linked to the same chemical, so the cited papers may not show a direct effect.

ACRV1 is affected by CGP 52608 [PMID 28238834]; amphotericin B [PMID 28534445]; aristolochic acid A [PMID 33212167]; atrazine [PMID 22378314]; benzo[a]pyrene [PMID 27901495]; butanal [PMID 26079696]; lead(0) [PMID 19921347]; paracetamol [PMID 26690555]; propanal [PMID 26079696]; silicon dioxide [PMID 25895662].
ACRV1 is in a complex with RORA.